chondrocyte differentiation enabled by pappaa Drer
Organism: Danio rerio
Type: Gene Ontology causal activity model

Activities:
1. activity of pappaa [PMID 39215168]
   is causally upstream of or within chondrocyte differentiation [PMID 39215168]

Gene products: pappaa